# Heterotrimeric G protein complex (GNAS-L, GNB1, GNG7)

Organism: Homo sapiens
Source: CORUM
Cell line: Sf9 cells
Purification: coimmunoprecipitation
Reference: PMID 25733868

GNAS is alternatively spliced, the variant in this complex is GNAS-L.

Subunits (3):
- GNAS (GNAS complex locus): Guanine nucleotide-binding protein G(s) subunit alpha isoforms short
- GNG7 (G protein subunit gamma 7): Guanine nucleotide-binding protein G(I)/G(S)/G(O) subunit gamma-7
- GNB1 (G protein subunit beta 1): Guanine nucleotide-binding protein G(I)/G(S)/G(T) subunit beta-1

Synonyms: GNAS-L-GNB1-GNG7 complex; G protein alpha-beta-gamma trimer; G-protein alpha(s)-L-beta1-gamma7 complex
Functions: heterotrimeric G-protein complex; signal transduction; regulation of G protein-coupled receptor signaling pathway
